# hsa-miR-224-5p

Organism: Homo sapiens
Source: miRTarBase
Content: experimentally tested microRNA to target interactions; genes are those of the organism named

Repressed targets with strong evidence (35):
- TCEAL1 (transcription elongation factor A like 1): Flow, Luciferase reporter assay, Microarray, qRT-PCR, Western blot; Flow, Luciferase reporter assay, qRT-PCR, Western blot; PMID 23399735, 26343737
- SERPINF2 (serpin family F member 2): qRT-PCR, Western blot; PMID 24785373
- CLDN5 (claudin 5): Luciferase reporter assay, qRT-PCR, RNA-seq (site GCCCCAGGGACCA---GUGACUUG); PMID 38743384
- HOXD10 (homeobox D10): Luciferase reporter assay, qRT-PCR, Western blot; PMID 24219032
- MTOR (mechanistic target of rapamycin kinase): ChIP-seq, Immunofluorescence, Immunohistochemistry, Luciferase reporter assay, qRT-PCR, Western blot; PMID 27315344
- CDC42 (cell division cycle 42): Luciferase reporter assay, qRT-PCR, Western blot (site GCACUAUAUGUGACUGUGACUUU); Microarray, qRT-PCR, Western blot; PMID 20023705, 22989374
- RASSF8 (Ras association domain family member 8): ChIP-seq, Luciferase reporter assay, Northern blot, qRT-PCR, Western blot; PMID 28173803
- PHLPP2 (PH domain and leucine rich repeat protein phosphatase 2): Immunofluorescence, Luciferase reporter assay, qRT-PCR, Western blot; PMID 26245343
- PTX3 (pentraxin 3): Luciferase reporter assay, qRT-PCR, Western blot (site AUUUAUACUACAAGGUGACUUA); PMID 24470395
- GSK3B (glycogen synthase kinase 3 beta): Luciferase reporter assay; PMID 25588771
- CASP7 (caspase 7): Luciferase reporter assay, qRT-PCR, Western blot (site GUGACUU, GUAGUCU); PMID 26307684
- PAK2 (p21 (RAC1) activated kinase 2): Microarray, qRT-PCR, Western blot; PMID 22989374
- MBD2 (methyl-CpG binding domain protein 2): ChIP-seq, In situ hybridization, Luciferase reporter assay, Microarray, qRT-PCR, Western blot (site uuaaaGAUUAUUGUGACUUc, uuaaaGAUUAUUCGCGGGGc); PMID 23770133
- KLK10 (kallikrein related peptidase 10): qRT-PCR, Luciferase reporter assay; PMID 20354523
- SLC12A9 (solute carrier family 12 member 9): Immunohistochemistry, Luciferase reporter assay (site TAAATGATTCTTAGTGACTTT); PMID 24921914
- RAC1 (Rac family small GTPase 1): Luciferase reporter assay (site UAUGUUUUGCAUGUAUGACUUA); Luciferase reporter assay, Western blotting, Microarray, qRT-PCR (site ATGTCATGTTACAA); PMID 27222381, 31897093
- CDH1 (cadherin 1): Luciferase reporter assay, Western blot (site uggGCAGCUAUCCAGUGACUUg); PMID 25804630
- APLN (apelin): Luciferase reporter assay, qRT-PCR, Microarray, Western blot (site gcccctcCCtggAcTGACTTt); PMID 25532941
- DPYSL2 (dihydropyrimidinase like 2): qRT-PCR, Western blot; PMID 23667495
- KRAS (KRas proto-oncogene, GTPase): qRT-PCR, Western blot; PMID 23667495
- SMAD4 (SMAD family member 4): Luciferase reporter assay, Western blot (site uguacuugauuugaugugacuu, ucauaucaauuggcagugacuuu); qRT-PCR, Western blot (site auaucAAUUGGCAGUGACUUu, acuuGAUUUGAU-GUGACUUu); Luciferase reporter assay, Western blot (site uacuugauuugauGUGACUUu,  auaucaauuggcaGUGACUUu); PMID 20118412, 23922662, 25804630
- EYA4 (EYA transcriptional coactivator and phosphatase 4): Immunofluorescence, In situ hybridization, Luciferase reporter assay, Northern blot, qRT-PCR, Western blot (site UGAAAAUAAUUUACUGUGACUUU); PMID 20827281
- CXCR4 (C-X-C motif chemokine receptor 4): Luciferase reporter assay, qRT-PCR, Western blot (site UUUGUGAAGUUUAAUUGACUUAU); PMID 20023705
- CASP3 (caspase 3): Luciferase reporter assay, Western blot (site UGACUU, UAGUCU); PMID 26307684
- FXN (frataxin): Luciferase reporter assay, Western blotting, RNA-seq, qRT-PCR (site UUCUUAUUUGUGCUCUGUGACUGCC); PMID 32291635
- TRIB1 (tribbles pseudokinase 1): Microarray/In situ hybridization, Luciferase reporter assay, Western blot , qRT-PCR (site tctgttggATGAGTGACTTt); PMID 24382668
- AP2M1 (adaptor related protein complex 2 subunit mu 1): Luciferase reporter assay; PMID 20065103
- PEBP1 (phosphatidylethanolamine binding protein 1): Luciferase reporter assay (site agaugguaguugagggugacuuu, agacgguaguugagggugacaau); Flow, Luciferase reporter assay, qRT-PCR, Western blot (site AGAUGGUAGUUGAGGGUGACUUU, AGAUGGUAGUUGAGGCUCACUUU); PMID 22809510, 25017365
- DIO1 (iodothyronine deiodinase 1): Luciferase reporter assay, qRT-PCR, Western blot (site ACGGCUGUGACUUGAUUCAAAAGAAAA, ACGGCUGUUAAUGGAUUCAAAAGAAAA); PMID 21912701
- BCL2 (BCL2 apoptosis regulator): Microarray, qRT-PCR, Western blot; PMID 22989374
- TPD52 (tumor protein D52): Luciferase reporter assay, qRT-PCR, Western blot (site UAAUCAAACUUCUAGGUGACUUG, UAAUCAAACUUCUAG); PMID 24768995
- ABCB1 (ATP binding cassette subfamily B member 1): Luciferase reporter assay, Western blotting, qRT-PCR (site CAAAAGUGAUCCUUCUGACUUAC); PMID 35426328
- API5 (apoptosis inhibitor 5): Western blot, Luciferase reporter assay, qRT-PCR (site UUGGAUGCUUUGUCUGCAAUCUUGACUUGU, AUAACCAGGGCUACCCAGAAAAAGUGACUUGA); Western blot, Luciferase reporter assay, qRT-PCR, Other; PMID 18319255, 20029422
- EDNRA (endothelin receptor type A): Immunofluorescence, In situ hybridization, Luciferase reporter assay, Northern blot, qRT-PCR, Western blot (site UUCAAAGGGCCCACAGUGACUUU); PMID 20827281
- PHLPP1 (PH domain and leucine rich repeat protein phosphatase 1): Immunoprecipitaion, Luciferase reporter assay, Western blot (site GCUUUACUCUGUCAGGUGACUUA, GCUUUACUCUGUCAGUCATGGCA); Immunofluorescence, Luciferase reporter assay, qRT-PCR, Western blot (site ACUCUGUCAGGUGACUUAAGUCACUGG, ACUCUGUCAGUUAUGAUCAGUCACUGG); PMID 23846336, 26245343

Tested and not found to be a functional target (3):
- NIT1 (nitrilase 1): Luciferase reporter assay; PMID 20065103
- NCOA6 (nuclear receptor coactivator 6): Luciferase reporter assay; PMID 20065103
- FOSB (FosB proto-oncogene, AP-1 transcription factor subunit): Luciferase reporter assay; PMID 20065103

Weak evidence from CLASH, PMID 23622248 (2):
- ADNP2 (ADNP homeobox 2)
- ARSB (arylsulfatase B)

Weak evidence from HITS-CLIP, PMID 19536157 (5):
HIPK3, ARL4D, ASCC1, IL20RB, MOCS2

Weak evidence from HITS-CLIP, PMID 23313552 (4):
PIGO, KDELR1, MITF, ABCC1

Weak evidence from HITS-CLIP, PMID 23824327 (13):
VXN, PELI1, GNB4, GORAB, COQ7, TIAL1, RBM3, LHFPL2, GABARAPL3, LONRF2, MAP2K2, KRT74, SLC41A1

Weak evidence from HITS-CLIP, PMID 27418678 (3):
GGA2, C21orf91, GNA11

Weak evidence from HITS-CLIP, PMID 28735896 (1):
- VGLL3 (vestigial like family member 3)

Weak evidence from Microarray, Northern blot, PMID 16331254 (2):
PDGFRB, RAB9B

Weak evidence from Microarray, qRT-PCR, PMID 19475450 (1):
CD40

Weak evidence from PAR-CLIP, PMID 20371350 (11):
COASY CSTF2 EFNA3 GRPEL2 HNRNPF IGF1R MYLIP PRRG4 RPL15 SEC14L5 SPRING1

Weak evidence from PAR-CLIP, PMID 21572407 (9):
- CHAC1 (ChaC glutathione specific gamma-glutamylcyclotransferase 1)
- COX6B1 (cytochrome c oxidase subunit 6B1)
- ENC1 (ectodermal-neural cortex 1)
- FEM1B (fem-1 homolog B)
- MED13 (mediator complex subunit 13)
- NPTN (neuroplastin)
- XPO1 (exportin 1)
- ZNF207 (zinc finger protein 207)
- ZNF585B (zinc finger protein 585B)

Weak evidence from PAR-CLIP, PMID 22012620 (9):
ITGB3BP LINC02875 LRATD2 SERPINE1 STARD5 TOMM20 TPR YES1 ZNF135

Weak evidence from PAR-CLIP, PMID 22100165 (1):
- GALNT1 (polypeptide N-acetylgalactosaminyltransferase 1)

Weak evidence from PAR-CLIP, PMID 23446348 (10):
QKI, TXNIP, CACNG7, KBTBD8, HOXB3, F8A3, SLC7A14, ADAP1, HSP90AA1, F8A2

Weak evidence from PAR-CLIP, PMID 23592263 (14):
- USP6NL (USP6 N-terminal like)
- F3 (coagulation factor III, tissue factor)
- AKIRIN1 (akirin 1)
- TMTC3 (transmembrane O-mannosyltransferase targeting cadherins 3)
- GIGYF1 (GRB10 interacting GYF protein 1)
- RAB15 (RAB15, member RAS oncogene family)
- PSMD3 (proteasome 26S subunit, non-ATPase 3)
- ZWINT (ZW10 interacting kinetochore protein)
- WRN (WRN RecQ like helicase)
- MPDU1 (mannose-P-dolichol utilization defect 1)
- NUFIP2 (nuclear FMR1 interacting protein 2)
- ZKSCAN8 (zinc finger with KRAB and SCAN domains 8)
- ZNF573 (zinc finger protein 573)
- TADA2B (transcriptional adaptor 2B)

Weak evidence from PAR-CLIP, PMID 23708386 (1):
TOM1L2

Weak evidence from PAR-CLIP, PMID 24398324 (7):
- TNRC6A (trinucleotide repeat containing adaptor 6A)
- SLC12A5 (solute carrier family 12 member 5)
- SLC46A3 (solute carrier family 46 member 3)
- KCTD2 (potassium channel tetramerization domain containing 2)
- NCOA3 (nuclear receptor coactivator 3)
- CLDN12 (claudin 12)
- HNRNPC (heterogeneous nuclear ribonucleoprotein C)

Weak evidence from PAR-CLIP, PMID 26701625 (2):
- CCND1 (cyclin D1)
- FRYL (FRY like transcription coactivator)

Weak evidence from PAR-CLIP, PMID 27292025 (3):
- B3GALNT2 (beta-1,3-N-acetylgalactosaminyltransferase 2)
- RABGAP1 (RAB GTPase activating protein 1)
- RETSAT (retinol saturase)
